Kinetic measurements of one enzymatic reaction
Astacus fluviatilis: astacin (EC 3.4.24.21), P07584. Source: Activation mechanism of pro-astacin: role of the pro-peptide, tryptic and autoproteolytic cleavage and importance of precise amino-terminal processing (PMID 12441103).
  - forward direction; tissue stomach; recombinant; pH 8, 25 °C; Km(Dansyl-Pro-Lys-Arg-Ala-Pro-Trp-Val) 0.00032 ± 7e-05 M, kcat/Km(Dansyl-Pro-Lys-Arg-Ala-Pro-Trp-Val) 1.8e+05 ± 3e+04 M^-1 s^-1, kcat 57.9 ± 4.9 s^-1, concentration(Dansyl-Pro-Lys-Arg-Ala-Pro-Trp-Val) 5e-06 to 0.001 M
  - forward direction; tissue stomach

Reaction: H2O + Dansyl-Pro-Lys-Arg-Ala-Pro-Trp-Val <-> Ala-Pro-Trp-Val + Dansyl-Pro-Lys-Arg (SABIO-RK)